Pathway figure: Graphical abstract: Bile acids participate in ferroptosis and influence lipid metabolism in NAFLD
Paper: Dysregulated bile acid metabolism drives lipid peroxidation and ferroptosis in NAFLD: therapeutic potential for traditional Chinese medicine. Jing Liu, et al. Front Pharmacol. 2025;16(NA). PMC12488726, F1
Candidate Homo sapiens genes, from OCR of the figure and alias matching: GSS, GCLC, GPX4, CYP7A1, CYP7B1, CYP27A1

Caption: Graphical abstract: Bile acids participate in ferroptosis and influence lipid metabolism in NAFLD. The liver synthesizes primary bile acids, such as cholic acid (CA) and chenodeoxycholic acid (CDCA), from cholesterol. These primary bile acids conjugate with glycine or taurine to form conjugated bile acids. In the small and large intestines, anaerobic bacteria produce bile salt hydrolase (BSH), which deconjugates these primary bile acids, generating free CA and CDCA. Free CA enters the colon, where specific Clostridium species convert it via 7 α-dehydroxylase into the secondary bile acid deoxycholic acid (DCA). Free CDCA is similarly converted into lithocholic acid (LCA) by these bacteria. Hydrophobic bile acids (DCA, CDCA, and LCA) activate FXR, which inhibits genes responsible for glutathione synthesis (GCLC and GSS), thereby reducing GSH production. DCA directly damages mitochondria, triggering the release of reactive oxygen species (ROS) that attack membrane phospholipids, leading to the accumulation of lipid peroxides. Together with ROS, the GPX4 pathway ultimately induces ferroptosis
